# FZD1+LRP6
Organism: Homo sapiens
Identifier: complex of O75581_Q9UP38

Regulation collected from pathway and interaction resources:
WNT2 (Protein Wnt-2) acts on FZD1+LRP6 [CellChatDB, CellPhoneDB, Cellinker, ICELLNET; PMID 10557084, 23209147, 24032637, 35303793]
WNT3A (Protein Wnt-3a) acts on FZD1+LRP6 [CellChatDB, CellPhoneDB, Cellinker, ICELLNET; PMID 10557084, 23209147, 24032637, 35303793]
WNT1 (Proto-oncogene Wnt-1) acts on FZD1+LRP6 [CellChatDB, CellPhoneDB, Cellinker, ICELLNET; PMID 23209147, 24032637, 35303793]
WNT3 (Proto-oncogene Wnt-3) acts on FZD1+LRP6 [CellChatDB, CellPhoneDB, Cellinker, ICELLNET; PMID 10557084, 23209147, 28733458]
WNT7B (Protein Wnt-7b) acts on FZD1+LRP6 [CellChatDB, CellPhoneDB, HPMR, ICELLNET; PMID 15923619, 23209147, 28733458]
WNT10A (Protein Wnt-10a) acts on FZD1+LRP6 [CellChatDB, CellPhoneDB, Cellinker, ICELLNET; PMID 23209147, 28733458]
WNT5A (Protein Wnt-5a) acts on FZD1+LRP6 [ICELLNET; PMID 24032637, 35303793]
WNT7A (Protein Wnt-7a) acts on FZD1+LRP6 [CellChatDB, CellPhoneDB, Cellinker, ICELLNET; PMID 23209147, 28733458]
WNT9A (Protein Wnt-9a) acts on FZD1+LRP6 [CellChatDB, CellPhoneDB, Cellinker, ICELLNET; PMID 23209147, 28733458]
WNT10B (Protein Wnt-10b) acts on FZD1+LRP6 [CellChatDB, Cellinker; PMID 23209147]
WNT16 (Protein Wnt-16) acts on FZD1+LRP6 [CellChatDB, CellPhoneDB, Cellinker; PMID 23209147]
WNT2B (Protein Wnt-2b) acts on FZD1+LRP6 [CellChatDB, CellPhoneDB, Cellinker; PMID 23209147]
WNT4 (Protein Wnt-4) acts on FZD1+LRP6 [CellChatDB, CellPhoneDB, Cellinker; PMID 23209147]
WNT5B (Protein Wnt-5b) acts on FZD1+LRP6 [CellPhoneDB, ICELLNET; PMID 34017835]
WNT6 (Protein Wnt-6) acts on FZD1+LRP6 [CellChatDB, CellPhoneDB, Cellinker; PMID 23209147]
WNT8A (Protein Wnt-8a) acts on FZD1+LRP6 [CellChatDB, CellPhoneDB, Cellinker; PMID 23209147]
WNT8B (Protein Wnt-8b) acts on FZD1+LRP6 [CellChatDB, CellPhoneDB, Cellinker; PMID 23209147]
WNT9B (Protein Wnt-9b) acts on FZD1+LRP6 [CellChatDB, CellPhoneDB, Cellinker; PMID 23209147]
Signalling regulators without a cited paper, each inhibits FZD1+LRP6: APCDD1, RNF43, ZNRF3 [CellChatDB-cofactors]
Signalling regulators without a cited paper, each activates FZD1+LRP6: BAMBI [CellChatDB-cofactors]

Intercellular roles and location: cell surface, cell surface ligand, plasma membrane, receptor, transmembrane